MNXR106133: Resistance-Nodulation-Cell Division (RND)

Reaction: hydrogencarbonate [side 1] + Glutathionyl-leuc4 [side 1] + 20-hydroxy-(5Z,8Z,11Z,14Z)-eicosatetraenoate [side 2] = hydrogencarbonate [side 2] + Glutathionyl-leuc4 [side 2] + 20-hydroxy-(5Z,8Z,11Z,14Z)-eicosatetraenoate [side 1]
Mass and charge balanced. Transport between compartments.
Compounds:
- hydrogencarbonate (MNXM1094693; chebi:17544), CHO3, charge -1, SMILES [H]OC(=O)[O-]
- Glutathionyl-leuc4 (MNXM162246; biggM:HC02199)
- 20-hydroxy-(5Z,8Z,11Z,14Z)-eicosatetraenoate (MNXM732711; chebi:76624), C20H31O3, charge -1, SMILES O=C([O-])CCC/C=C\C/C=C\C/C=C\C/C=C\CCCCCO
EC numbers: 2.A.60.1.5

The same reaction in each source database:
- BiGG r2236 (Resistance-Nodulation-Cell Division (RND)): Bicarbonate [extracellular] + Glutathionyl-leuc4 [extracellular] + W-hydroxyl arachidonic acid [cytosol] = Bicarbonate [cytosol] + Glutathionyl-leuc4 [cytosol] + W-hydroxyl arachidonic acid [extracellular]
